References for The Homer1 (Homer1) Family of Excitation-Contraction Coupling Proteins (TC 8.A.29)
============================================================

Huang G., J. Y. Kim, M. Dehoff, Y. Mizuno, K. E. Kamm, P. F. Worley, S. Muallem, and W. Zeng. (2007). Ca2+ Signaling in Microdomains: Homer1 mediates the interaction between RyR2 and Cav1.2 to regulate excitation-contraction coupling. J. Biol. Chem. 282: 14283-14290.
Stiber, J.A., Z.S. Zhang, J. Burch, J.P. Eu, S. Zhang, G.A. Truskey, M. Seth, N. Yamaguchi, G. Meissner, R. Shah, P.F. Worley, R.S. Williams, and P.B. Rosenberg. (2008). Mice lacking Homer 1 exhibit a skeletal myopathy characterized by abnormal transient receptor potential channel activity. Mol. Cell Biol. 28: 2637-2647.